Automatic matches of the figure's words to Homo sapiens gene names (unchecked): JAK1, MYD88, STAT3, SOCS3, NFKB2, NFKBIA, NFKBIZ, BATF, BCL2, MCL1, BCL2A1, AKT2, SGK1, MEF2B, IRF4, EGR1, JUN, MYC

Caption: The role of Janus kinase 1 (JAK1)/STAT3 signaling in DLBCL. In ABC DLBCL, JAK1 and STAT3 are constitutively activated by autocrine production of IL-6 and/or IL-10 as a result of MYD88 mutations (mainly L265P) and other NF-κB activation mechanisms. Constitutive activation of JAK1 and STAT3 promotes cell survival and proliferation, modulates the tumor microenvironment and promotes tumor immune evasion through the canonical STAT3 pathway as well as the noncanonical chromatin modification mechanism by JAK1 (see details in the text).
Paper: STAT3 Activation and Oncogenesis in Lymphoma. Fen Zhu, et al. Cancers (Basel). 2020 Jan;12(1):19. PMC7016717, F2
Pathway figure: Janus kinase 1 (JAK1)/STAT3 signaling in DLBCL
